Pathway figure: The cardiolipin (CL) biosynthetic pathway: PGS1 encodes phosphatidylglycerol phosphate (PGP) synthase, which converts glycerol-3-phosphate (G-3-P) and CDP-diacylglycerol (CDP-DAG) to PGP
Paper: Cellular functions of cardiolipin in yeast. Amit S. Joshi, et al. Biochim Biophys Acta. 2009 Jan;1793(1):212-218. PMC2788820, F1

Caption: The cardiolipin (CL) biosynthetic pathway: PGS1 encodes phosphatidylglycerol phosphate (PGP) synthase, which converts glycerol-3-phosphate (G-3-P) and CDP-diacylglycerol (CDP-DAG) to PGP. PGP is dephosphorylated to phosphatidylglycerol (PG) by PGP phosphatase. CRD1 encodes CL synthase, which converts CDP-DAG and phosphatidylglycerol (PG) to CL. In the proposed remodeling pathway, CL is deacylated to monolysocardiolipin (MLCL) by a phospholipase that has not been identified. MLCL is then reacylated to mature CL by Taz1p.
